Organism: Afipia carboxidovorans (strain ATCC 49405 / DSM 1227 / KCTC 32145 / OM5) (Oligotropha carboxidovorans)

Sub-pathway: L-leucine from 3-methyl-2-oxobutanoate
Step 1 of 4: 2-isopropylmalate synthase, gene leuA (OCAR_5296), UniProt B6JB87, EC 2.3.3.13
  3-methyl-2-oxobutanoate + acetyl-CoA + H2O = (2S)-2-isopropylmalate + CoA + H(+) [RHEA:21524]
  Cofactors: Mn(2+)
  Location: Cytoplasm
  Evidence for the pathway: by sequence model
Step 2 of 4: 3-isopropylmalate dehydratase large subunit, gene leuC (OCAR_4273), UniProt B6JAQ9, EC 4.2.1.33
  (2R,3S)-3-isopropylmalate = (2S)-2-isopropylmalate [RHEA:32287]
  Cofactors: [4Fe-4S] cluster
  Evidence for the pathway: by sequence model
Step 2 of 4: 3-isopropylmalate dehydratase small subunit, gene leuD (OCAR_4276), UniProt B6JAR2, EC 4.2.1.33
  (2R,3S)-3-isopropylmalate = (2S)-2-isopropylmalate [RHEA:32287]
  Evidence for the pathway: by sequence model

Pathway: L-leucine biosynthesis (amino-acid biosynthesis) in Afipia carboxidovorans (strain ATCC 49405 / DSM 1227 / KCTC 32145 / OM5) (Oligotropha carboxidovorans).
